Methylglyoxal Metabolism in an organism that the file does not name
Subsystem of Published model iPP668, a genome-scale metabolic model of an organism that the file does not name. It holds 3 reactions.
The model file names no subsystems; reactions are grouped by the subsystem or pathway that their identifiers have in BiGG, VMH, KEGG or MetaCyc, so a group may be only a fragment of its pathway.

reaction | equation | compartment | EC | gene rule | PMID
L-Lactaldehyde:NADP+ 1-oxidoreductase | h + mthgxl + nadph -> lald-L + nadp | cytoplasm | 1.1.1.283, 1.2.1.49 | - | -
Hydroxyacylglutathione hydrolase | h2o + lgt-S -> gthrd + h + lac-D | cytoplasm | 3.1.2.6 | - | -
Lactoylglutathione lyase | gthrd + mthgxl -> lgt-S | cytoplasm | 4.4.1.5 | - | -